Text mining of the figure suggests these Homo sapiens genes: IFNAR1, IFNAR2, CHAD, MAVS, IRF3, IRF7

Caption: Natural 5′ terminally deleted group-B enterovirus RNA forms can modulate type I interferon signaling pathway activation. (A) Full-length viral RNA is recognized by cytoplasmic sensors RIG-I or MDA5 in EV-B infections. Signaling through the adaptor protein MAVS leads to IRF3 activation and translocation to the nucleus. These molecules stimulate high level of IFN-α/β and ISG56 production for the development of effective antiviral responses to EV-B infections. (B) According to recent reports, deleted viral genomes were associated with parental complete virus in early phase group-B enterovirus infection. Host cell proteins recruited in viral RNP complexes or potentially acting as a restriction factors could provide an evolutionary advantage to the 5′ NCR truncated viral RNA forms. Deletion in RNA domain-I (5′ terminally deleted viral genomes) could impair the viral genomic RNA recognition by RLRs (RIG-I or MDA5) immune sensors during the early phase of antiviral innate immune response resulting in low level of IFN-α/β and ISG56 production. IFN: interferon; RIG-I: retinoic acid-inducible gene-I; MDA5: melanoma differentiation-associated protein 5; MAVS: mitochondria antiviral-signaling protein; IRF: Interferon Regulatory Factor 3; ISG56: interferon stimulated gene 56; 5′ NCR: 5′ non-coding region.
Paper: Structures and Functions of Viral 5′ Non-Coding Genomic RNA Domain-I in Group-B Enterovirus Infections. Marie Glenet, et al. Viruses. 2020 Sep;12(9):919. PMC7552046, F6
Pathway figure: Natural 5′ terminally deleted group-B enterovirus RNA forms can modulate type I interferon signaling pathway activation
